hsa-miR-338-5p
Organism: Homo sapiens
Identifier: MIMAT0004701

Regulation collected from pathway and interaction resources:
SOX10 (Transcription factor SOX-10) induces transcription of hsa-miR-338-5p [TransmiR; PMID 22064487, 28370559]
NR3C2 (Mineralocorticoid receptor) induces transcription of hsa-miR-338-5p [TransmiR; PMID 26082033]
SPI1 (Transcription factor PU.1) induces transcription of hsa-miR-338-5p [TransmiR; PMID 21730352]